delphinidin diglucoside biosynthesis (acyl-glucose dependent) (MetaCyc pathway; reactions matched in BKMS-react)

1. 1-O-vanilloyl-beta-D-glucose + delphinidin 3-O-beta-D-glucoside = vanillate + delphinidin 3,5-di-O-beta-D-glucoside
   enzyme: cyanidin 3-O-glucoside 5-O-glucosyltransferase (acyl-glucose) (EC 2.4.1.299)
   note: natural substrates
   ids: MetaCyc RXN-14441; BRENDA BS422287
2. 1-O-vanilloyl-beta-D-glucose + delphinidin 3-O-beta-D-glucoside = vanillate + delphinidin 3,7-di-O-beta-D-glucoside
   enzyme: cyanidin 3-O-glucoside 7-O-glucosyltransferase (acyl-glucose) (EC 2.4.1.300)
   note: natural substrates
   ids: MetaCyc RXN-14442; BRENDA BS422288
3. delphinidin-3-O-beta-D-glucoside + 1-O-feruloyl-beta-D-glucose = delphinidin 3,7-di O-beta-D-glucoside + ferulate
   enzyme: cyanidin 3-O-glucoside 7-O-glucosyltransferase (acyl-glucose) (EC 2.4.1.300)
   note: natural substrates
   ids: MetaCyc RXN-14448
Gene names in square brackets are Swiss-Prot proteins with that EC number.